Pathway: CMP-3-deoxy-D-manno-octulosonate biosynthesis
Organism: Gemmatimonas aurantiaca (strain DSM 14586 / JCM 11422 / NBRC 100505 / T-27)

Class: Nucleotide-sugar biosynthesis

Sub-pathway: CMP-3-deoxy-D-manno-octulosonate from 3-deoxy-D-manno-octulosonate and CTP
Step 1 of 1: 3-deoxy-manno-octulosonate cytidylyltransferase, gene kdsB (GAU_1625), UniProt C1A8V7, EC 2.7.7.38
  3-deoxy-alpha-D-manno-oct-2-ulosonate + CTP = CMP-3-deoxy-beta-D-manno-octulosonate + diphosphate [RHEA:23448]
  Location: Cytoplasm
  Function: Activates KDO (a required 8-carbon sugar) for incorporation into bacterial lipopolysaccharide in Gram-negative bacteria.
  Evidence for the pathway: by sequence model
